# Ribosome-associated inhibitor A (raiA, b2597, UniProt P0AD49)

Organism: Escherichia coli K-12 MG1655
General function: response to cold
Specific function: During stationary phase, prevents 70S dimer formation, probably in order to regulate translation efficiency during transition between the exponential and the stationary phases. In addition, during environmental stress such as cold shock or excessive cell density at stationary phase, stabilizes the 70S ribosome against dissociation, inhibits translation initiation and increase translation accuracy. When normal growth conditions are restored, is quickly released from the ribosome. Inhibits translation initiation by blocking the A-site (aminoacyl-tRNA site) and P-site (peptidyl-tRNA site) of the ribosome. Counteracts miscoding (translation errors) particularly efficiently at magnesium concentrations close to those observed in vivo but less efficiently at higher concentrations. Counteraction of miscoding was shown to be stronger than inhibition of translation, suggesting that the former activity could be the main function of RaiA in vivo.

## Gene Ontology
Function: cytosolic small ribosomal subunit; negative regulation of translational elongation; negative regulation of translational initiation; primary metabolic process; response to cold; ribosomal small subunit binding